MetaCyc pathway: peptidoglycan biosynthesis V (β-lactam resistance)

21 reactions in ModelSEED biochemistry, ordered through shared intermediates.

1. rxn00461 | Phosphoenolpyruvate:UDP-N-acetyl-D-glucosamine 1-carboxyvinyl-transferase | UDP-N-acetylglucosamine + Phosphoenolpyruvate <=> Phosphate + UDP-N-acetylglucosamine enolpyruvate | EC 2.5.1.7
2. rxn02285 | UDP-N-acetylmuramate:NADP+ oxidoreductase | NADPH + H+ + UDP-N-acetylglucosamine enolpyruvate => NADP + UDP-MurNAc | EC 1.1.1.158, 1.3.1.98; dG'0 -15.4 +/- 0.4 kcal/mol (eQuilibrator)
3. rxn02286 | UDP-N-acetylmuramate:L-alanine ligase (ADP-forming) | ATP + L-Alanine + UDP-MurNAc <=> ADP + Phosphate + H+ + UDP-N-acetylmuramoyl-L-alanine | EC 6.3.2.8; dG'0 -4.2 +/- 0.6 kcal/mol (eQuilibrator)
4. rxn02008 | UDP-N-acetylmuramoyl-L-alanine:D-glutamate ligase(ADP-forming) | ATP + D-Glutamate + UDP-N-acetylmuramoyl-L-alanine <=> ADP + Phosphate + H+ + UDP-N-acetylmuramoyl-L-alanyl-D-glutamate | EC 6.3.2.9
5. rxn02009 | UDP-N-acetylmuramoyl-L-alanyl-D-glutamate:L-lysine gamma-ligase (ADP-forming) | ATP + L-Lysine + UDP-N-acetylmuramoyl-L-alanyl-D-glutamate <=> ADP + Phosphate + H+ + UDP-N-acetylmuramoyl-L-alanyl-D-glutamyl-L-lysine | EC 6.3.2.7; dG'0 -4.3 +/- 0.6 kcal/mol (eQuilibrator)
6. rxn03140 | UDP-N-acetylmuramoyl-L-alanyl-D-glutamyl-L-lysine:alanyl-D-alanine ligase (ADP-forming) | ATP + Ala-Ala + UDP-N-acetylmuramoyl-L-alanyl-D-glutamyl-L-lysine <=> ADP + Phosphate + H+ + UDP-N-acetylmuramoyl-L-alanyl-D-glutamyl-L-lysyl-D-alanyl-D-alanine | EC 6.3.2.10
7. rxn21654 | RXN-11343.c | H2O + N-acetylmuramoyl-L-alanyl-D-isoglutaminyl-N-(beta-D-asparaginyl)-L-lysyl-D-alanine-diphosphoundecaprenyl-N-acetylglucosamine => NH3 + N-acetylmuramoyl-L-alanyl-D-isoglutaminyl-N-(beta-D-asparatyl)-L-lysyl-D-alanine-diphosphoundecaprenyl-N-acetylglucosamine | dG'0 -4.8 +/- 0.6 kcal/mol (eQuilibrator)
8. rxn21655 | RXN-11344.c | ATP + D-Aspartate + GlcNAc-(1->4)-MurNAc(oyl-L-Ala-gamma-D-iGln-L-Lys-D-Ala)-diphosphoundecaprenol <=> ADP + Phosphate + H+ + N-acetylmuramoyl-L-alanyl-D-isoglutaminyl-N-(beta-D-asparatyl)-L-lysyl-D-alanine-diphosphoundecaprenyl-N-acetylglucosamine | EC 6.3.1.12; dG'0 -6.1 +/- 0.5 kcal/mol (eQuilibrator)
9. rxn21656 | RXN-11345.c | H2O + GlcNAc-(1->4)-MurNAc(oyl-L-Ala-gamma-D-iGln-L-Lys-D-Ala)-diphosphoundecaprenol => NH3 + N-acetylmuramoyl-L-alanyl-D-glutamyl-L-lysyl-D-alanine-diphosphoundecaprenyl-N-acetylglucosamine | dG'0 -5.4 +/- 0.6 kcal/mol (eQuilibrator)
10. rxn21657 | RXN-11346.c | UDP-N-acetylglucosamine + N-acetylmuramoyl-L-alanyl-gamma-D-glutamyl-L-lysyl- D-alanyl-diphosphoundecaprenol <=> UDP + H+ + N-acetylmuramoyl-L-alanyl-D-glutamyl-L-lysyl-D-alanine-diphosphoundecaprenyl-N-acetylglucosamine | EC 2.4.1.227
11. rxn21659 | RXN-11348.c | 2 N-acetylmuramoyl-L-alanyl-D-isoglutaminyl-N-(beta-D-asparaginyl)-L-lysyl-D-alanine-diphosphoundecaprenyl-N-acetylglucosamine <=> H+ + Bactoprenyl diphosphate + a peptidoglycan dimer (tetrapeptide) | EC 2.4.1.129
12. rxn17510 | Peptidoglycan glycosyltransferase | Bactoprenyl diphosphate => GlcNAc-(1->4)-MurNAc(oyl-L-Ala-gamma-D-Glu-L-Lys-D-Ala-D-Ala)-diphosphoundecaprenol | EC 2.4.1.129
13. rxn42156 | unnamed reaction | (nothing) => L-Glutamate | EC 5.1.1.3; dG'0 -164.1 +/- 0.8 kcal/mol (Group contribution)
14. rxn00193 | glutamate racemase | L-Glutamate <=> D-Glutamate | EC 5.1.1.3; dG'0 -0.0 +/- 0.0 kcal/mol (openTECR)
15. rxn00851 | D-alanine:D-alanine ligase (ADP-forming) | ATP + 2 D-Alanine <=> ADP + Phosphate + H+ + Ala-Ala | EC 6.3.2.4
16. rxn03141 | UDP-N-acetylmuramoyl-L-alanyl-D-glutamyl-L-lysine:alanyl-D-alanine | ATP + Ala-Ala + UDP-N-acetylmuramoyl-L-alanyl-gamma-D-glutamyl-L-lysine <=> ADP + Phosphate + H+ + UDPMurAc(oyl-L-Ala-D-gamma-Glu-L-Lys-D-Ala-D-Ala) | EC 6.3.2.10; dG'0 -5.0 +/- 0.5 kcal/mol (eQuilibrator)
17. rxn18067 | DD-carboxypeptidase | H2O + UDPMurAc(oyl-L-Ala-D-gamma-Glu-L-Lys-D-Ala-D-Ala) <=> D-Alanine + UDP-Mur2Ac(oyl-L-Ala-g-D-Glu-L-Lys-D-Ala) | EC 3.4.17.14; dG'0 -2.1 +/- 0.7 kcal/mol (eQuilibrator)
18. rxn21658 | RXN-11347.c | di-trans,poly-cis-Undecaprenyl phosphate + UDP-Mur2Ac(oyl-L-Ala-g-D-Glu-L-Lys-D-Ala) <=> UMP + N-acetylmuramoyl-L-alanyl-gamma-D-glutamyl-L-lysyl- D-alanyl-diphosphoundecaprenol | EC 2.7.8.13
19. rxn02010 | UDP-N-acetylmuramoyl-L-alanyl-D-glutamate:L-lysine ligase | ATP + L-Lysine + UDP-N-acetylmuramoyl-L-alanyl-D-glutamate <=> ADP + Phosphate + H+ + UDP-N-acetylmuramoyl-L-alanyl-gamma-D-glutamyl-L-lysine | EC 6.3.2.7; dG'0 -4.3 +/- 0.6 kcal/mol (eQuilibrator)
20. rxn21660 | RXN-11349.c | 3 H2O + 2 a peptidoglycan dimer (tetrapeptide) <=> 4 D-Alanine + Bactoprenyl diphosphate + a peptidoglycan tetramer with L,D cross-links (L-lys-D-Asn-L-Lys) | EC 3.4.16.-
21. rxn47036 | unnamed reaction | 2 a peptidoglycan dimer (tetrapeptide) <=> D-Alanine + a peptidoglycan tetramer with L,D cross-links (L-lys-D-Asn-L-Lys)

Classes: Antibiotic Resistance; Peptidoglycan Biosynthesis; Detoxification; Cell Wall Biosynthesis; Cell Structure Biosynthesis

Contains: UDP-N-acetylmuramoyl-pentapeptide biosynthesis II (lysine-containing)